Organism: Escherichia coli K-12 MG1655
Source: RegulonDB 14.5
Location: 4394066-4404304, forward strand
Promoter sequences: the transcription start is the capital letter

Genes in order:
1. nnr (b4167): NAD(P)HX epimerase / NAD(P)HX dehydratase
2. tsaE (b4168): N6-L-threonylcarbamoyladenine synthase, TsaE subunit
3. amiB (b4169): N-acetylmuramoyl-L-alanine amidase B
4. mutL (b4170): DNA mismatch repair protein MutL
5. miaA (b4171): tRNA dimethylallyltransferase
6. hfq (b4172): RNA-binding protein Hfq
7. hflX (b4173): ribosome rescue factor HflX
8. hflK (b4174): regulator of FtsH protease
9. hflC (b4175): regulator of FtsH protease

Transcription units:
- hfq, hflX, hflK, hflC, from promoter hfqp2 (sigma70), start -487 from hfq, sequence gatccacaaaggctttcccgggcactggaagtttttttcatttcgggtaaaactttaacgGaactgacgcaaacgtcagga. Weak evidence, PMID 16818608.
- mutL, miaA, hfq, hflX, hflK, hflC, from promoter mutLp2 (sigma32), start -366 from mutL, sequence ctgctgggtggggcgggtgatgtgctggcgaacagtcagtctgacccctatttaagccagGcggtgctggatttacagttc. Unrated evidence.
- mutL, miaA, hfq, hflX, hflK, hflC, from promoter mutLp1 (sigma70), start -312 from mutL, sequence agccaggcggtgctggatttacagttcggtcattcccagcgggtagggtatgatgtagcgAccagtatgatcagtcagttg. Unrated evidence.
- miaA, hfq, hflX, hflK, hflC, from promoter miaAp2 (sigma32), start -270 from miaA, sequence agtctgccctggcggaattgggtattgatttccagtcagatgcacagcatgtgaccatcaGggcagtgcctttacccttac. Weak evidence, PMID 16818608.
- miaA, hfq, hflX, hflK, hflC, from promoter miaAp1 (sigma70), start -200 from miaA, sequence tttacccttacgccaacaaaatttacaaatcttgattcctgaactgataggctacctggcGaagcagtccgtattcgaacc. Weak evidence, PMID 16818608.
- hfq, hflX, hflK, hflC, from promoter hfqp1 (sigma32). Weak evidence, PMID 16818608.
- hfq, hflX, hflK, hflC, from promoter hfqp3 (sigma70), start -68 from hfq, sequence gcgtgacgaagtattacaggttgttggtgctatcgcaggctgaatgtgtacaattgagacGtatcgtgcgcaattttttca; repressed by CRP-cyclic-AMP. Weak evidence, PMID 16818608.
- tsaE, amiB, mutL, miaA, hfq, hflX, hflK, hflC, from promoter tsaEp. Unrated evidence.
- nnr, tsaE, amiB, mutL, miaA, hfq, hflX, hflK, hflC, from promoter yjeFp1 (sigma70), start -389 from nnr, sequence tttcagctaacgggcgctcgagaataggcgcagaatcgacaaacggtctaaaattcagcgAaacacaatgttgctgaatca. Strong evidence, PMID 7748952, 7984093, 8824618, 8830270.
- nnr, tsaE, amiB, mutL, miaA, hfq, hflX, hflK, hflC, from promoter yjeFp2 (sigma70), start -129 from nnr, sequence cgagcgcgcagcataccgtgacgtgccatccagtccatttcgccgtggtattgtttgtccAgccatgcttgcagtttgggc. Strong evidence, PMID 8830270.
- nnr, tsaE, amiB, mutL, miaA, hfq, hflX, hflK, hflC, from promoter yjeFp3 (sigma70), start -31 from nnr, sequence ggtatcggtaatacctacctgctgaaagcccagttccagcccccactgtttaattttttgCgctaactgattgagatcgag. Strong evidence, PMID 8830270.

Operon: yjeFE-amiB-mutL-miaA-hfq-hflXKC
